Prostamide/prostaglandin F synthase (PRXL2B, UniProt Q8TBF2)

Organism: Homo sapiens
EC: 1.11.1.20

Reactions catalysed:
Prostaglandin H2 => Prostaglandin F2a